Module: Cationic antimicrobial peptide (CAMP) resistance, protease PgtE
KEGG module M00744
Class: Signature modules > Gene set > Drug resistance

## Required orthologs, block by block
Step 1: two-component system, OmpR family, sensor histidine kinase PhoQ (phoQ, K07637) Genes: E. coli phoQ.
Step 2: two-component system, OmpR family, response regulator PhoP (phoP, K07660) Genes: E. coli phoP.
Step 3: outer membrane protease E (pgtE, K08477)

## Logical definition
K07637 K07660 K08477

## Organisms with the complete set
  55 genomes: Bacteria 55
  Including Salmonella enterica subsp. enterica serovar Typhi CT18, Salmonella enterica subsp. enterica serovar Typhi Ty2, Salmonella enterica subsp. enterica serovar Typhi P-stx-12, Salmonella enterica subsp. enterica serovar Typhi Ty21a, Salmonella enterica subsp. enterica serovar Typhimurium LT2, Salmonella enterica subsp. enterica serovar Typhimurium 14028S

## Comment
  Resistance mechanism: cleavage of peptides

## References
  Guina T et al. A PhoP-regulated outer membrane protease of Salmonella enterica serovar typhimurium promotes resistance to alpha-helical antimicrobial peptides. J Bacteriol 182:4077-86 (2000) doi:10.1128/JB.182.14.4077-4086.2000
  Weatherspoon-Griffin N et al. The CpxR/CpxA two-component system up-regulates two Tat-dependent peptidoglycan amidases to confer bacterial resistance to antimicrobial peptide. J Biol Chem 286:5529-39 (2011) doi:10.1074/jbc.M110.200352
